Terpendole C <=> Terpendole K
KEGG reaction R10382

Equation
Terpendole C <=> Terpendole K

Compounds
* Terpendole C (C20546, C32H41NO5)
* Terpendole K (C20552, C32H39NO5)

Substrate-product pairs
* Terpendole C / Terpendole K (RC03243)

Pathways
* Indole diterpene alkaloid biosynthesis (map00403)
* Biosynthesis of secondary metabolites (map01110)
